A KEGG reference pathway (all organisms)

## Reaction sequence 1
1) L-Arginine + D-Glyceraldehyde 3-phosphate => L-N2-(2-Carboxyethyl)arginine. Reaction R05465: D-Glyceraldehyde 3-phosphate + L-Arginine <=> L-N2-(2-Carboxyethyl)arginine + Orthophosphate [EC 2.5.1.66]. Catalysed by N2-(2-carboxyethyl)arginine synthase (ceaS, K12673).
2) L-N2-(2-Carboxyethyl)arginine => Deoxyguanidinoproclavaminic acid. Reaction R05467: L-N2-(2-Carboxyethyl)arginine + ATP <=> Deoxyguanidinoproclavaminic acid + AMP + Diphosphate [EC 6.3.3.4]. Catalysed by (carboxyethyl)arginine beta-lactam-synthase (bls, K12674).
3) Deoxyguanidinoproclavaminic acid => Guanidinoproclavaminic acid. Reaction R05466: Deoxyguanidinoproclavaminic acid + 2-Oxoglutarate + Oxygen <=> Guanidinoproclavaminic acid + Succinate + CO2 [EC 1.14.11.21]. Catalysed by clavaminate synthase (cs, K12675).
4) Guanidinoproclavaminic acid => Proclavaminic acid. Reaction R05357: Guanidinoproclavaminic acid + H2O <=> Proclavaminic acid + Urea [EC 3.5.3.22]. Catalysed by proclavaminate amidinohydrolase (pah, K12676).
5) Proclavaminic acid => Dihydroclavaminic acid. Reaction R05468: Proclavaminic acid + Oxygen + 2-Oxoglutarate <=> Dihydroclavaminic acid + CO2 + Succinate + H2O [EC 1.14.11.21]. Catalysed by clavaminate synthase (cs, K12675).
6) Dihydroclavaminic acid => Clavaminic acid. Reaction R05469: Dihydroclavaminic acid + Oxygen + 2-Oxoglutarate <=> Clavaminic acid + Succinate + CO2 + H2O [EC 1.14.11.21]. Catalysed by clavaminate synthase (cs, K12675).

## Further reactions
Reaction R05470: Clavaminic acid <=> Clavulanate-9-aldehyde.
Clavulanate-9-aldehyde => Clavulanic acid. Reaction R05471: Clavulanate-9-aldehyde + NADPH + H+ <=> Clavulanic acid + NADP+. Catalysed by clavulanate-9-aldehyde reducatase (car, K12677).

This pathway is Clavulanic acid biosynthesis.
KEGG reference pathway map00331
Class: Metabolism > Biosynthesis of other secondary metabolites

## Modules
Clavaminate biosynthesis, arginine + glyceraldehyde-3P => clavaminate (M00674)

## Related pathways
Arginine biosynthesis (map00220)

## References
McGowan SJ et al. Bacterial production of carbapenems and clavams: evolution of beta-lactam antibiotic pathways. Trends Microbiol 6:203-8 (1998) PMID:9614345
Caines ME et al. Crystal structure and mechanistic implications of N2-(2-carboxyethyl)arginine synthase, the first enzyme in the clavulanic acid biosynthesis pathway. J Biol Chem 279:5685-92 (2004) doi:10.1074/jbc.M310803200
PubMed ids linked to this entry: 14623876, 9614345
